The heme biosynthetic pathway and aspects of its regulation in hepatocytes
Clinically Important Features of Porphyrin and Heme Metabolism and the Porphyrias. Siddesh Besur, et al. Metabolites. 2014 Dec;4(4):977-1006. PMC4279155, F1

The heme biosynthetic pathway and aspects of its regulation in hepatocytes. Key roles are played by 5-aminolevulinic acid synthase-1 (ALAS1), heme oxygenase 1 (HMOX1), nuclear receptors (NRs) and hydroxymethylbilane synthase (HMBS) (also known as porphobilinogen (PBG) deaminase). Heme itself downregulates several steps in the synthetic pathway, especially ALAS1, by downregulating transcription, upregulating mRNA breakdown, blocking uptake into mitochondria and increasing Lon peptidase 1 breakdown of the mature mitochondrial enzyme. Heme upregulates HMOX1, mainly by increasing its transcription through binding to Bach1, a tonic repressor. HMBS is present in low amounts and becomes rate controlling when ALAS1 is induced. Fifty percent deficiency of HMBS, the defect in acute intermittent porphyria (AIP), can lead to critical deficiency of heme and uncontrolled induction of ALAS1. Heme administered intravenously is taken up well by hepatocytes and can replete heme pools rapidly and correct the defects caused by HMBS and other synthetic enzyme deficiencies. More recent studies in cell culture models suggest that heme excess may exert additional effects on other enzymes in the synthetic pathway, as suggested by the + and − symbols in the figure (World J Gastroent 19 (10): 1593). However, whether such effects are clinically relevant remain uncertain.

Automatic matches of the figure's words to Homo sapiens gene names (unchecked): MX1, HMOX1, ALAS1, FECH, UROD, HMBS
